CACNA1A: innate immunity interactions
Curated in InnateDB. Organism: Homo sapiens.

AMIGO2 interacts with CACNA1A (physical association). affinity chromatography technology, PMID 21078624; pull down, epithelial cell, embryonic kidney cell line, PMID 21078624
BZRAP1 interacts with CACNA1A (physical association). affinity chromatography technology, PMID 21078624; pull down, epithelial cell, embryonic kidney cell line, PMID 21078624
CACNA1A interacts with ARHGAP22 (physical association). affinity chromatography technology, PMID 21078624; pull down, epithelial cell, embryonic kidney cell line, PMID 21078624
CACNA1A interacts with CSNK2B (physical association). affinity chromatography technology, PMID 21078624; pull down, epithelial cell, embryonic kidney cell line, PMID 21078624
CACNA1A interacts with LAMB1 (physical association). affinity chromatography technology, PMID 21078624; pull down, epithelial cell, embryonic kidney cell line, PMID 21078624
RBM12B interacts with CACNA1A (physical association). affinity chromatography technology, PMID 21078624; pull down, epithelial cell, embryonic kidney cell line, PMID 21078624
TUBB2B interacts with CACNA1A (physical association). affinity chromatography technology, PMID 21078624; pull down, epithelial cell, embryonic kidney cell line, PMID 21078624
YLPM1 interacts with CACNA1A (physical association). affinity chromatography technology, PMID 21078624; pull down, epithelial cell, embryonic kidney cell line, PMID 21078624